Curated chemical-gene interactions, Comparative Toxicogenomics Database
Organism: Homo sapiens

The compound results in decreased expression of mRNA:
- COX4I1, IDH3A (PMID 30818834)

The compound results in increased activity of protein:
- NFE2L2 (PMID 30818834)

The compound affects the activity of protein:
- TP53 (PMID 35435491)

Interactions in context:
- the compound inhibits the reaction [Metribolone results in increased activity of AR protein] (PMID 30818834)
- the compound inhibits the reaction [Estradiol results in increased activity of ESR1 protein] (PMID 30818834)
- the compound inhibits the reaction [PPARGC1A protein results in increased activity of ESRRA protein] (PMID 30818834)
- the compound inhibits the reaction [XCT790 results in decreased activity of ESRRA protein] (PMID 30818834)
- the compound inhibits the reaction [6-(4-chlorophenyl)imidazo(2,1-b)(1,3)thiazole-5-carbaldehyde O-(3,4-dichlorobenzyl)oxime results in increased activity of NR1I3 protein] (PMID 30818834)
- the compound inhibits the reaction [Promegestone results in increased activity of PGR protein] (PMID 30818834)

Effects on cell and tissue processes:
- the compound metabolite affects ATP biosynthetic process, in HCT116 Cells (PMID 35435491)
- [the compound co-treated with Temozolomide] results in decreased cell population proliferation, in Skin, Cell Line, Tumor (PMID 19435820)
- [the compound co-treated with Temozolomide] results in decreased cell population proliferation, in Neuroglia, Cell Line, Tumor (PMID 19435820)

Compound: metoprine (MeSH C006308)
